MAL: innate immunity interactions
Curated in InnateDB. Organism: Homo sapiens.

- MAL interacts with USP7 (physical association). coimmunoprecipitation, epithelial cell, embryonic kidney cell line, PMID 21988832
- MAL physically interacts with MAL (physical interaction). pull down, PMID 22485159
- MAL physically interacts with TLR4 (physical interaction). pull down, PMID 22485159
- MYD88 physically interacts with MAL (physical interaction). pull down, PMID 22485159; two hybrid, PMID 21988832